50S ribosomal protein L2 (rplB, b3317, UniProt P60422)

Organism: Escherichia coli K-12 MG1655
General function: translation
Specific function: One of the primary rRNA binding proteins. Located near the base of the L1 stalk, it is probably also mobile. Required for association of the 30S and 50S subunits to form the 70S ribosome, for tRNA binding and peptide bond formation. It has been suggested to have peptidyltransferase activity; this is highly controversial.In the E.coli 70S ribosome in the initiation state it has been modeled to make several contacts with the 16S rRNA (forming bridge B7b, PubMed:12809609); these contacts are broken in the model with bound EF-G.

Gene Ontology:
Function: cytosolic large ribosomal subunit; rRNA binding; structural constituent of ribosome; transferase activity; translation; zinc ion binding